hypothetical protein (PA1045)

Organism: Pseudomonas aeruginosa PAO1
Location: Cytoplasmic
General function: nucleobase-containing compound metabolic process
Specific function: ATP binding, nucleic acid binding, ATP-dependent helicase activity, hydrolase activity, acting on acid anhydrides, in phosphorus-containing anhydrides

Gene Ontology:
Function: ATP binding; nucleic acid binding; ATP-dependent helicase activity; hydrolase activity, acting on acid anhydrides, in phosphorus-containing anhydrides
Process: nucleobase-containing compound metabolic process